TCP1
Type: protein
Organism: Homo sapiens
Identifier: P17987
Protein name: T-complex protein 1 subunit alpha

Curated causal relations that act on it:
1. ZNF143 (Zinc finger protein 143) increases the expression of TCP1 by transcriptional regulation.
  Evidence (PMID 10893243; Homo sapiens): The transcription from the minimalCcta promoter was up-regulated 3-fold by ZNF143 and 6-fold by ZNF76 when full-length proteins were co-expressed, indicating that both ZNF143 and ZNF76 can enhance Ccta transcription.
2. ZNF76 (Zinc finger protein 76) increases the expression of TCP1 by transcriptional regulation.
  Evidence (PMID 10893243; Homo sapiens): The transcription from the minimalCcta promoter was up-regulated 3-fold by ZNF143 and 6-fold by ZNF76 when full-length proteins were co-expressed, indicating that both ZNF143 and ZNF76 can enhance Ccta transcription.